Organism: Homo sapiens
Source: CollecTRI
Content: signed transcription factor to target gene interactions collected from curated and text-mined resources

Repressed targets (1):
- SCN2A (sodium voltage-gated channel alpha subunit 2): SIGNOR; PMID 10449787

Targets with no sign in the literature, counted as activated by default (2):
- BDNF (brain derived neurotrophic factor): Pavlidis2021; PMID 18075316
- CSF2RB (colony stimulating factor 2 receptor subunit beta): ExTRI; PMID 24652990

Transcription factor: RCOR1 (REST corepressor 1)
